MSRB2: innate immunity interactions
Curated in InnateDB. Organism: Homo sapiens.

- MSRB2 interacts with ELAVL1 (physical association; MSRB2 rna). anti bait coimmunoprecipitation, epithelial cell, cervical cancer cell line, PMID 19322201
- RAD21 interacts with MSRB2 (physical association). two hybrid, PMID 22145905